GudR regulon
Bacillus subtilis subsp. subtilis str. 168, RegPrecise 3

Biological process: Glucarate utilization; Galactarate utilization
Regulator family: GntR/Others
Regulator locus tag: BSU02500
Regulog: GudR - Bacillales
Regulator type: Transcription factor
Regulation mode: repressor
Size: 6 genes in 2 operons
Method: comparative genomics reconstruction; positions are relative to the first gene's start codon

Regulated operons:
- gudR-garD. Site: CTATTTTGTCTTACAATTGAA at -42 (score 5.5). Genes: gudR (BSU02500): Transcriptional regulator for glucarate/galactarate utilization, GntR family; garD (BSU02510): D-galactarate dehydratase (EC 4.2.1.42).
- kdgD-kgsD-gudP-gudD. Site: TTTATTTGTCTTACAATTAAA at -117 (score 7). Genes: kdgD (BSU02460): 5-dehydro-4-deoxyglucarate dehydratase (EC 4.2.1.41); kgsD (BSU02470): Ketoglutarate semialdehyde dehydrogenase (EC 1.2.1.26); gudP (BSU02480): Glucarate/galactarate transporter; gudD (BSU02490): Glucarate dehydratase (EC 4.2.1.40).
